Organism: Homo sapiens
Source: Phospho.ELM

Substrates and sites (2):
- PIK3R1 (phosphoinositide-3-kinase regulatory subunit 1): S608
- TPM1 (tropomyosin 1): S61 KGTEDELDKYSEALKDAQEKL; PMID 16094730

Kinase or kinase group: PIK3CA (phosphatidylinositol-4,5-bisphosphate 3-kinase catalytic subunit alpha)
